Organism: Homo sapiens

Complexes listed under this subunit:
[this subunit] x2 [PDB; PDB:2uvl, PDB:7nk0]
Sli15p/Bir1p complex: XIAP, NAIP, [this subunit], BIRC2, BIRC7, MAGED1 [Compleat; PMID 16381814]
HT_DM_Cluster126: CPOX, XIAP, [this subunit], BIRC2, ENDOG, BIRC7, TWNK [Compleat; PMID 22036573]

Subunit: BIRC3